Stoml1 (MGI:MGI:1916356)
GO-CAM causal activity model. Organism: Mus musculus.

Annotated activities:
- Stoml1 has ion channel inhibitor activity; input Asic1 [direct assay: PMID 24247984]
- Stoml1 has ion channel inhibitor activity; input Asic3 [direct assay: PMID 24247984]
- Stoml1 has molecular_function / ion channel inhibitor activity; occurs in sensory neuron of dorsal root ganglion [direct assay: PMID 24247984]
- Stoml1 acts causally upstream of or within cellular response to leukemia inhibitory factor [expression pattern: PMID 20439489]
Other statements:
- Stoml1 (located in cytoplasmic vesicle) [direct assay: PMID 24247984]
- Stoml1 (located in plasma membrane) [direct assay: PMID 24247984]